Organism: Clostridioides difficile (strain 630) (Peptoclostridium difficile)

Sub-pathway: XMP from xanthine
Step 1 of 1: Xanthine phosphoribosyltransferase, gene xpt (CD630_23300), UniProt Q185K4, EC 2.4.2.22
  XMP + diphosphate = xanthine + 5-phospho-alpha-D-ribose 1-diphosphate [RHEA:10800]
  Location: Cytoplasm
  Function: Converts the preformed base xanthine, a product of nucleic acid breakdown, to xanthosine 5'-monophosphate (XMP), so it can be reused for RNA or DNA synthesis.
  Evidence for the pathway: by sequence model

Pathway: XMP biosynthesis via salvage pathway (purine metabolism) in Clostridioides difficile (strain 630) (Peptoclostridium difficile).
